Regulated entity: MNX1
Type: protein
Organism: Homo sapiens
Identifier: P50219
Protein name: Motor neuron and pancreas homeobox protein 1

Curated causal relations that act on it:
- GSK3B (Glycogen synthase kinase-3 beta) down-regulates MNX1 by phosphorylation at Ser79 (RLRAESPsPPRLLAA), Ser77 (ADRLRAEsPSPPRLL).
  Evidence (PMID 24425879; Homo sapiens): Here we show that gsk-3_ inactivates the proapoptotic activity of hlxb9 by phosphorylating hlxb9 at ser-78/ser-80 (phlxb9).